Organism: Mus musculus

Receptors in cell-cell communication lists:
- Prlr (Prolactin receptor): listed by CellTalkDB; PMID 28245452

Ligand: Prl2a1
Protein name: Prolactin-2A1